Kcnb1 (MGI:MGI:96666)
GO-CAM causal activity model. Organism: Mus musculus.

Annotated activities:
- Kcnb1 acts causally upstream of or within potassium ion transport [sequence orthology: PMID 15046870]
- Kcnb1 has protein binding [physical interaction: PMID 8576199]
- Kcnb1 has voltage-gated potassium channel activity [sequence orthology: PMID 15046870]